Defective GCK causes maturity-onset diabetes of the young 2 (MODY2)

Organism: Homo sapiens
Source: Reactome R-HSA-5619073

Cytosolic glucokinase (GCK) (and three isoforms of hexokinase) catalyse the irreversible reaction of alpha-D-glucose (Glc) and ATP to form alpha-D-glucose-6-phosphate (G6P) and ADP, the first step in glycolysis. In the body, GCK is found only in hepatocytes and pancreatic beta cells. GCK and the hexokinase enzymes differ in that GCK has a higher Km than the hexokinases and is less readily inhibited by the reaction product. As a result, GCK should be inactive in the fasting state when glucose concentrations are low but in the fed state should have an activity proportional to glucose concentration. These features are thought to enable efficient glucose uptake and retention in the liver, and to function as a sensor of glucose concentration coupled to insulin release in pancreatic beta cells. Defects in GCK are can cause maturity-onset diabetes of the young 2 (MODY2; MIM:125851), a heritable early onset form of type II diabetes (Hussain 2010, Osbak et al. 2009).
References, PMID: 20878480, 19790256

Part of: SLC transporter disorders

Steps:

(1) Defective GCK does not phosphorylate Glc to form G6P
Failed reaction: it does not take place, and no products form. Normal inputs: Glc + ATP
Location: cytosol
Defective catalyst: GCK mutants, lacking its normal glucokinase activity (EC 2.7.1.2)
Cytosolic glucokinase (GCK) (as well as three isoforms of hexokinase) catalyse the irreversible reaction of alpha-D-glucose (Glc) and ATP to form alpha-D-glucose-6-phosphate (G6P) and ADP, the first step in glycolysis. In the body, GCK is found only in hepatocytes and pancreatic beta cells. GCK has a high Km for Glc therefore is active when Glc is abundant such as the fed state. The rate of glucose metabolism in liver and pancreas is a function of GCK activity.
Defects in GCK are can cause maturity-onset diabetes of the young 2 (MODY2; MIM:125851), a heritable early onset form of type II diabetes. Mutations in GCK decrease the responsiveness of the beta cell to glucose leading to elevated glucose levels in the blood. GCK was the first MODY gene to be indentified and its mutations are the largest subset causing MODY, currently more than 600 across UK, Spanish and French populations. GCK utations causing MODY2 include E279*, T228M, G261R, A378T, E339K and G229R (Froguel et al. 1992, Vionnet et al. 1992, Stoffel et al. 1992, Vits et al. 2006, Shen et al. 2011).
Where:
  Glc = D-glucopyranose
  GCK mutants = any of GCK A378T, GCK E279*, GCK E339K, GCK G229R, GCK G261R, GCK T228M
References, PMID: 21104275, 1545870, 1570017, 16965331, 1502186

Genes (1): GCK